Category: pannexin
Organism: Homo sapiens
Source: HGNC, functional category of intercellular communication
Parent category: gap junction

Members (3):
1. PANX1, PANX2, PANX3